Induced dysregulation of ACE2 leads to Increase plasma Ang II
Key event relationship 2434, AOP-Wiki
Upstream event: Induced dysregulation of ACE2
Downstream event: Increase plasma Ang II

Part of:
- Inhibition of Angiotensin-converting enzyme 2 leading to liver fibrosis (AOP 383)